Pathway figure: Nuclear distribution of the PI3K pathway
Paper: Nuclear PI3K signaling in cell growth and tumorigenesis. William J. Davis, et al. Front Cell Dev Biol. 2015;3:24. PMC4394695, F1
Automatic matches of the figure's words to Homo sapiens gene names (unchecked): AKT2, AKT3, AKT1, PDK1, IPMK, PTEN

Caption: Nuclear distribution of the PI3K pathway. PI3K and many of its associated kinases (orange), phosphatases (blue), and phosphoinositides (yellow) reside natively in or translocate to the nucleus and nuclear sub-compartments, adding complexity to the established functional repertoire of the canonical PI3K pathway. The unique nuclear environment gives rise to non-canonical functions and molecular interactions not present in the cytoplasm. The uncertain role of nuclear PTEN in dephosphorylation of nuclear PI(3,4,5)P3 is denoted by a dotted line.
